30 reactions in ModelSEED biochemistry, ordered through shared intermediates.

1. carbonate hydro-lyase (carbon-dioxide-forming) (rxn00102): H+ + H2CO3 <=> H2O + CO2. EC 4.2.1.1; dG'0 0.8 +/- 0.0 kcal/mol (Group contribution)
2. 2-phospho-D-glycerate hydro-lyase (phosphoenolpyruvate-forming) (rxn00459): 2-Phospho-D-glycerate <=> H2O + Phosphoenolpyruvate. EC 4.2.1.11; dG'0 -0.8 +/- 0.3 kcal/mol (openTECR)
3. phosphate:oxaloacetate carboxy-lyase (phosphorylating) (rxn20508): Phosphoenolpyruvate + H2CO3 => Phosphate + Oxaloacetate. EC 4.1.1.31; dG'0 -8.3 +/- 1.5 kcal/mol (dGPredictor)
4. Pyruvate:carbon-dioxide ligase (ADP-forming) (rxn00250): ATP + Pyruvate + H2CO3 <=> ADP + Phosphate + Oxaloacetate + H+. EC 6.4.1.1; dG'0 -0.8 +/- 0.7 kcal/mol (openTECR)
5. 2-Phospho-D-glycerate 2,3-phosphomutase (rxn01106): 2-Phospho-D-glycerate <=> 3-Phosphoglycerate. EC 5.4.2.1, 5.4.2.11, 5.4.2.12; dG'0 -1.4 +/- 0.2 kcal/mol (openTECR)
6. beta-D-Glucose 6-phosphate ketol-isomerase (rxn02380): beta-D-Glucose 6-phosphate <=> D-fructose-6-phosphate. EC 5.3.1.9; dG'0 0.7 +/- 0.3 kcal/mol (openTECR)
7. 5,10-Methenyltetrahydromethanopterin 10-hydrolase (decyclizing) (rxn02480): H2O + 5,10-Methenyltetrahydromethanopterin <=> H+ + 5-Formyl-H4MPT. EC 3.5.4.27
8. hydrogen:N5,N10-methenyltetraydromethanopterin oxidoreductase (rxn06696): 5,10-Methenyltetrahydromethanopterin + H2 <=> H+ + 5,10-Methylenetetrahydromethanopterin. EC 1.12.98.2
9. formylmethanofuran-tetrahydromethanopterin formyltransferase (rxn17445): H+ + H4MPT + Formyl-methanofurans <=> 5-Formyl-H4MPT + Methanofurans. EC 2.3.1.101
10. formylmethanofuran:(acceptor) oxidoreductase (rxn19729): H2O + Acceptor + Formyl-methanofurans <=> CO2 + 4 H+ + Donor-H2 + Methanofurans. EC 1.2.99.5
11. methylene-H4MPT reductase (rxn20192): 5-Methyl-H4MPT + Oxidized-Factor-F420 <=> 5,10-Methylenetetrahydromethanopterin + Reduced-Factor-F420. EC 1.5.98.2, 1.5.99.11
12. glucose-6-phosphate isomerase (rxn20522): beta-D-Glucose 6-phosphate <=> beta-D-Fructose 6-phosphate. EC 5.3.1.9; dG'0 0.7 +/- 0.3 kcal/mol (openTECR)
13. ADP:D-fructose-6-phosphate 1-phosphotransferase (rxn15952): ADP + beta-D-Fructose 6-phosphate <=> AMP + H+ + beta-D-Fructose 1,6-bisphosphate. EC 2.7.1.146; dG'0 -5.4 +/- 0.3 kcal/mol (eQuilibrator)
14. beta-D-fructose-1,6-bisphosphate D-glyceraldehyde-3-phosphate-lyase (glycerone-phosphate-forming) (rxn15116): beta-D-Fructose 1,6-bisphosphate <=> Glycerone-phosphate + Glyceraldehyde3-phosphate. EC 4.1.2.13; dG'0 5.6 +/- 0.5 kcal/mol (openTECR)
15. D-glyceraldehyde-3-phosphate aldose-ketose-isomerase (rxn00747): Glyceraldehyde3-phosphate <=> Glycerone-phosphate. EC 5.3.1.1; dG'0 -1.9 +/- 0.1 kcal/mol (openTECR)
16. Glucose 6 Phosphate Isomerase (rxn33838): D-glucose-6-phosphate <=> beta-D-Fructose 6-phosphate. EC 5.3.1.9; dG'0 0.7 +/- 0.3 kcal/mol (openTECR)
17. unnamed reaction (rxn41481): Phosphate + AMP + 2 H+ => H2O + ATP + Pyruvate. EC 2.7.9.2; dG'0 -286.3 +/- 1.5 kcal/mol (dGPredictor)
18. ATP:pyruvate,water phosphotransferase (rxn00147): H2O + ATP + Pyruvate <=> Phosphate + AMP + Phosphoenolpyruvate + 2 H+. EC 2.7.9.2; dG'0 -2.5 +/- 0.0 kcal/mol (openTECR)
19. ATP:pyruvate 2-O-phosphotransferase (rxn00148): ATP + Pyruvate <=> ADP + Phosphoenolpyruvate + H+. EC 2.7.1.40; dG'0 4.7 +/- 1.1 kcal/mol (openTECR)
20. unnamed reaction (rxn44838): H+ + H4MPT + Formyl-methanofurans <=> Methanofurans. EC 2.3.1.101
21. unnamed reaction (rxn46184): H2O + Formyl-methanofurans + 2 Oxidized-ferredoxins <=> CO2 + H+ + Methanofurans + 2 Reduced-ferredoxins. EC 1.2.7.12
22. unnamed reaction (rxn47178): ADP + H+ => ATP + Pyruvate. dG'0 -293.0 +/- 1.5 kcal/mol (dGPredictor)
23. pyruvate oxidoreductase (rxn20651): CoA + Pyruvate + Oxidized-ferredoxins <=> CO2 + Acetyl-CoA + H+ + Reduced-ferredoxins. EC 1.2.7.1
24. acetyl-CoA:corrinoid protein O-acetyltransferase (rxn19033): Acetyl-CoA + Corrinoid-Fe-S-proteins <=> CoA + CO + Methylated-corrinoid-Fe-S-Proteins. EC 2.3.1.169
25. carbon-monoxide dehydrogenase (ferredoxin) (rxn17208): H2O + CO + Oxidized-ferredoxins <=> CO2 + 3 H+ + Reduced-ferredoxins. EC 1.2.7.4
26. glyceraldehyde-3-phosphate dehydrogenase (ferredoxin) (rxn17211): H2O + Glyceraldehyde3-phosphate + 2 Oxidized-ferredoxins <=> 3 H+ + 3-Phosphoglycerate + 2 Reduced-ferredoxins. EC 1.2.7.6
27. unnamed reaction (rxn40505): H2O + CO + 2 Oxidized-ferredoxins <=> CO2 + 3 H+ + 2 Reduced-ferredoxins. EC 1.2.7.4
28. unnamed reaction (rxn45243): H4MPT + Methylated-corrinoid-Fe-S-Proteins <=> H+ + MTAC
29. unnamed reaction (rxn46111): Acetyl-CoA + 2 H+ + MTAC <=> CoA + CO + Methylated-corrinoid-Fe-S-Proteins. EC 2.3.1.169
30. unnamed reaction (rxn45876): CoA + Pyruvate + 2 Oxidized-ferredoxins <=> CO2 + Acetyl-CoA + H+ + 2 Reduced-ferredoxins

These steps belong to the MetaCyc pathway gluconeogenesis II (Methanobacterium thermoautotrophicum).
Classes: Gluconeogenesis; Sugar Biosynthesis; Carbohydrate Biosynthesis
Contained in: Methanobacterium thermoautotrophicum biosynthetic metabolism
Contains: CO2 fixation into oxaloacetate (anaplerotic); D-sorbitol biosynthesis I; reductive acetyl coenzyme A pathway II (autotrophic methanogens)